EC 2.1.1.45: thymidylate synthase (BRENDA) (part 6 of 11)
Reaction: 5,10-methylenetetrahydrofolate + dUMP = dihydrofolate + dTMP

Protein in Lacticaseibacillus casei: studied in [Fridland 1971, Kalman 1971, Danenberg 1972, Horinishi 1972, Loeble 1972, Santi 1972, Capco 1973, Danenberg 1974, Galivan 1974, Kisliuk 1974, McCuen 1975, Danenberg 1977, Dolnick 1978, Mertes 1978, Whiteley 1978, Haertle 1979, Lockshin 1979, Rode 1979, Slavik 1980, Bisson 1981, Kalman 1981, Banerjee 1982, Belfort 1983, Pattanakitsakul 1984, Nakata 1987]; studied in [Chen 1989, Matthews 1990, Bures 1991, Zhang 1991, Chen 1992, Livi 1994, Garcia-Fuentes 1995, Maley 1995, Gokhale 1996, Spencer 1997, Chiericatti 1998, Stout 1998, Tong 1998, Steadman 1999, Felczak 2000, Phan 2000, Golos 2001, Saxl 2001]; var. rhamnosus, ATCC 7469 [Dunlap 1978]; thymidylate synthase chemically synthesized based on the amino acid sequence of TS from Lactobacillus casei [Cho 1996]; and strain TS N229C [Finer-Moore 1996]
Natural substrates and products in Lacticaseibacillus casei: 5,10-methylenetetrahydrofolate + dUMP -> dihydrofolate + dTMP [Fridland 1971, Kalman 1971, Horinishi 1972, Loeble 1972, Santi 1972, Capco 1973, Danenberg 1974, Galivan 1974, Kisliuk 1974, McCuen 1975, Dolnick 1978, Dunlap 1978, Mertes 1978, Whiteley 1978, Haertle 1979, Rode 1979, Slavik 1980, Bisson 1981, Banerjee 1982, Belfort 1983, Nakata 1987, Chen 1989, Matthews 1990, Bures 1991, Chen 1992]; 5,10-methylenetetrahydrofolate + dUMP -> dihydrofolate + dTMP [Livi 1994, Maley 1995, Cho 1996, Finer-Moore 1996, Gokhale 1996, Spencer 1997, Chiericatti 1998, Stout 1998, Steadman 1999, Felczak 2000, Phan 2000, Golos 2001, Saxl 2001]; 5,10-methylenetetrahydrofolate + dUMP -> dihydrofolate + dTMP (key function in DNA synthesis, repair and cell division) [Danenberg 1972, Danenberg 1977, Lockshin 1979, Kalman 1981, Pattanakitsakul 1984, Zhang 1991, Garcia-Fuentes 1995, Tong 1998]
Substrates and products in Lacticaseibacillus casei: 5,10-methylenetetrahydrofolate + dUMP <=> dihydrofolate + dTMP [Fridland 1971, Kalman 1971, Danenberg 1972, Horinishi 1972, Loeble 1972, Santi 1972, Capco 1973, Danenberg 1974, Galivan 1974, Kisliuk 1974, McCuen 1975, Danenberg 1977, Dolnick 1978, Dunlap 1978, Mertes 1978, Whiteley 1978, Haertle 1979, Lockshin 1979, Rode 1979, Slavik 1980, Bisson 1981, Kalman 1981, Banerjee 1982, Belfort 1983, Pattanakitsakul 1984]; 5,10-methylenetetrahydrofolate + dUMP <=> dihydrofolate + dTMP [Nakata 1987, Chen 1989, Matthews 1990, Bures 1991, Zhang 1991, Chen 1992, Livi 1994, Garcia-Fuentes 1995, Maley 1995, Cho 1996, Finer-Moore 1996, Gokhale 1996, Spencer 1997, Chiericatti 1998, Stout 1998, Tong 1998, Steadman 1999, Felczak 2000, Phan 2000, Golos 2001, Saxl 2001]; (6S)-methylenetetrahydropteroylhexaglutamate + 2'-deoxyuridylate <=> 7,8-dihydropteroylhexaglutamate + thymidine phosphate [Kisliuk 1974]; (6S)-tetrahydropteroylglutamate + 2-deoxyuridylate <=> 7,8-dihydropteroylglutamate + thymidine phosphate [Kisliuk 1974]; (6S)-tetrahydropteroyltriglutamate + 2'-deoxyuridylate <=> 7,8-dihydropteroyltriglutamate + thymidine phosphate [Kisliuk 1974]; 5,10-methylenetetrahydrofolate + uridine 5'-phosphate <=> dihydrofolate + TMP [Dunlap 1978]; (6R)-N5,N10-methylene-5,6,7,8-tetrahydrofolate + 2'-deoxyuridylate <=> 7,8-dihydrofolate + 5-methyl-2'-deoxyuridylate [Slavik 1980]; 5,10-methylenetetrahydrofolate + 2'-deoxycytidine 5'-monophosphate -> dihydrofolate + cytidine phosphate (only mutant TS N229D) [Finer-Moore 1996]; dCMP is no substrate, exception mutant TS N229D [Finer-Moore 1996]; 5-bromo-2'-deoxyuridine 5'-monophosphate + ? -> ? (dehalogenation) [Spencer 1997, Chiericatti 1998, Felczak 2000]; 5,10-methylenetetrahydrofolate + 5'-fluoro-2'-deoxyuridine 5'-phosphate -> 7,8-dihydrofolate + ? (some mutants are capable of forming covalent thymidylate synthase-5-fluoro-dUMP-methylenetetrahydrofolate complex) [Chiericatti 1998]
Cofactors in Lacticaseibacillus casei: (+)-methylenetetrahydrofolate [Dunlap 1978, Kalman 1981, Matthews 1990, Garcia-Fuentes 1995]
Metals and ions in Lacticaseibacillus casei: Mg2+ [McCuen 1975, Haertle 1979, Saxl 2001]; Mg2+ (in Tris-acetate buffers 10 mM enhances enzyme activity by some 30%) [Dunlap 1978]
Inhibitors (-) in Lacticaseibacillus casei: 5-fluoro-2'-deoxyuridylic acid [Fridland 1971, Capco 1973, Galivan 1974, Danenberg 1977, Dunlap 1978, Mertes 1978, Whiteley 1978, Slavik 1980, Bisson 1981, Kalman 1981, Banerjee 1982, Nakata 1987, Matthews 1990, Zhang 1991, Gokhale 1996, Tong 1998, Steadman 1999, Golos 2001]; p-chloromercuribenzoate [Fridland 1971, Dunlap 1978]; 5-Formyl-2'-deoxyuridylic acid [Santi 1972, Danenberg 1977]; (6R)-tetrahydropteroylglutamate [Kisliuk 1974]; dihydropteroylhexaglutamate [Kisliuk 1974]; dihydropteroyltriglutamate [Kisliuk 1974]; pteroylhexaglutamate [Kisliuk 1974, Danenberg 1977]; pteroylpolyglutamate [Kisliuk 1974]; 2-amino-4-hydroxyquinazoline folic acid [Danenberg 1977]; 3-beta-D-ribofuranosylmaleimide (showdomycin) [Danenberg 1977]; 3-beta-D-ribofuranosylmaleimide 5'-phosphate (showdomycin 5'-phosphate) [Danenberg 1977]; iodoacetamide [Danenberg 1977, Dunlap 1978]; dihydropteroylglutamate [Dolnick 1978]; 2-hydroxyethyl disulfide [Dunlap 1978]; 5,5'-dithiobis(2-nitrobenzoic acid) [Dunlap 1978]; cyanide [Dunlap 1978]; H2O2 [Dunlap 1978]; N-ethylmaleimide [Dunlap 1978]; 5-fluoro-2'-deoxyuridine 5'-monophosphate [Mertes 1978, Garcia-Fuentes 1995]; 5-iodo-2'-deoxyuridylic acid [Mertes 1978]; 5-Nitro-2'-deoxyuridine 5'-monophosphate [Mertes 1978]; 5-nitro-2'-deoxyuridylic acid [Mertes 1978, Kalman 1981]; 5-trifluoromethyl-2'-deoxyuridine 5'-monophosphate [Mertes 1978]; 5-fluoro-2'-deoxyuridine 5'-(p-aminophenyl phosphate) [Whiteley 1978]; tetrahydromethotrexate [Whiteley 1978, Slavik 1980]; 1-(2'-deoxyribosyl)8-azapurin-2-one 5'-monophosphate [Kalman 1981]; 1-(beta-D-2'-deoxyribofuranosyl)1,6-dihydro-8-azapurin-2(3H,6H)-one 5'-monophosphate [Kalman 1981]; 1-(beta-D-2'-Deoxyribofuranosyl)8-azapurin-2-one 5'-monophosphate [Kalman 1981]; Quinazoline [Belfort 1983]; pyridoxal 5'-phosphate [Chen 1989]; glyceraldehyde 3-phosphate [Bures 1991]; 1-ethyl-3-dimethylaminopropyl carbodiimide [Chen 1992]; 1-phenyl-3-(3-dimethylaminopropyl) carbodiimide [Chen 1992]; 1-phenyl-3-(3-trimethylaminopropyl) carbodiimide [Chen 1992]; Phenylglyoxal [Cho 1996]
Ki in Lacticaseibacillus casei: 0.000012 mM for 5-Formyl-2'-deoxyuridylic acid [Santi 1972]; 0.000014 mM for 5-fluoro-2'-deoxyuridine 5'-monophosphate [Mertes 1978]; 0.000029 mM for 5-Nitro-2'-deoxyuridine 5'-monophosphate [Mertes 1978]; 0.000039 mM for 5-trifluoromethyl-2'-deoxyuridine 5'-monophosphate [Mertes 1978]; 0.016 mM for 1-(2'-deoxyribosyl)-8-azapurin-2-one 5'-monophosphate [Kalman 1981]; 0.12 mM for 1-(beta-D-2'-deoxyribofuranosyl)-1,6-dihydro-8-azapurin-2(3H,6H)-one 5'-monophosphate [Kalman 1981]; 0.6-0.9 mM for pyridoxal 5'-phosphate [Chen 1989]; 12 mM for glyceraldehyde 3-phosphate [Bures 1991]; 0.000005 mM for 5-fluoro-2'-deoxyuridylic acid [Gokhale 1996]
KM in Lacticaseibacillus casei: 0.0051 mM for 2'-deoxyuridylate (in presence of 10 mM Mg2+) [Horinishi 1972, Dunlap 1978]; 0.025 mM for (l)-tetrahydropteroyltriglutamate [Kisliuk 1974]; 0.061 mM for (6S)-tetrahydropteroylglutamate [Kisliuk 1974]; 0.077 mM for tetrahydropteroylglutamate [Kisliuk 1974]; 0.0068 mM for 2'-deoxyuridylate [Dunlap 1978]; 0.012 mM for 5,10-methylenetetrahydrofolate (in presence of 10 mM Mg2+) [Dunlap 1978]; 0.032 mM for 5,10-methylenetetrahydrofolate [Dunlap 1978]; 0.0015 mM for 2'-deoxyuridine 5'-monophosphate [Mertes 1978]; 0.005 mM for 2'-deoxyuridylate (wild-type) [Finer-Moore 1996, Chiericatti 1998]; 0.01 mM for 5,10-methylenetetrahydrofolate (wild-type) [Finer-Moore 1996]; 0.017 mM for 2'-deoxyuridylate (mutant TS N229C) [Finer-Moore 1996]; 0.05 mM for 2'-deoxyuridylate (mutant TS N229D) [Finer-Moore 1996]; 0.092 mM for 5,10-methylenetetrahydrofolate (mutant TS N229C) [Finer-Moore 1996]; 0.092 mM for 5,10-methylenetetrahydrofolate (mutant TS N229D) [Finer-Moore 1996]; 0.15 mM for 2'-deoxycytidine 5'-monophosphate (mutant TS N229D) [Finer-Moore 1996]; 0.17 mM for 5,10-methylenetetrahydrofolate (mutant TS N229D, dCMP as substrate) [Finer-Moore 1996]; 0.0057 mM for 5-bromo-2'-deoxyuridylate [Chiericatti 1998]; 0.0063 mM for 2'-deoxyuridylate [Chiericatti 1998]; 0.011 mM for 2'-deoxyuridylate [Chiericatti 1998]; 0.015 mM for 2'-deoxyuridylate [Chiericatti 1998]; 0.02 mM for 5-bromo-2'-deoxyuridylate [Chiericatti 1998]; 0.025 mM for 5-bromo-2'-deoxyuridylate [Chiericatti 1998]; 0.027 mM for 5-bromo-2'-deoxyuridylate [Chiericatti 1998]; 0.045 mM for 5-bromo-2'-deoxyuridylate [Chiericatti 1998]; 0.046 mM for 5-bromo-2'-deoxyuridylate [Chiericatti 1998]
Specific activity in Lacticaseibacillus casei: 150 µmol/min/mg [Horinishi 1972]; 2.5 µmol/min/mg [Dunlap 1978]; 3.3 µmol/min/mg [Whiteley 1978]; 2.5-3 µmol/min/mg [Garcia-Fuentes 1995]
Variants in Lacticaseibacillus casei: T155C/E188C/C244T (formation of 2 disulfide crosslinks across the subunit interface results in dramatic stabilization of the overall structure of the protein, retention of secondary structure at temperatures as high as 90°C, engineering of an intersubunit crosslink yields a fully active enzyme) [Gokhale 1996]
Subunits in Lacticaseibacillus casei: dimer [Loeble 1972, Capco 1973, Galivan 1974, Haertle 1979, Lockshin 1979, Rode 1979, Slavik 1980, Bisson 1981, Belfort 1983, Pattanakitsakul 1984, Nakata 1987, Matthews 1990, Maley 1995, Spencer 1997, Phan 2000, Saxl 2001]; dimer (2 * 35000, SDS-PAGE) [McCuen 1975, Dunlap 1978, Gokhale 1996]; dimer (2 * 36000) [Garcia-Fuentes 1995]
Molecular weight in Lacticaseibacillus casei: 67000 Da [Fridland 1971, Rode 1979]; 70000 Da [Fridland 1971, McCuen 1975]; 71000 Da [Fridland 1971, Rode 1979]; 35000 Da (2 * 35000, SDS-PAGE) [McCuen 1975, Dunlap 1978, Gokhale 1996]; 70000 Da (gel filtration) [Dunlap 1978, Slavik 1980]; 36000 Da (2 * 36000) [Garcia-Fuentes 1995]; 36620 Da (calculated molecular mass based on the sequence) [Gokhale 1996]; 71000 Da (analytical ultracentrifugation) [Gokhale 1996]
pH optimum in Lacticaseibacillus casei: 6.5-6.8 [Horinishi 1972, Dunlap 1978]; 5.9 (UMP as substrate) [Dunlap 1978]
Temperature optimum in Lacticaseibacillus casei: 55 °C (mutant enzyme, 2 disulfide bridges across the dimer interface of the enzyme engineered) [Gokhale 1996]
Temperature range in Lacticaseibacillus casei: 16-35 °C [Garcia-Fuentes 1995]; 30-70 °C (mutant enzyme, 2 disulfide bridges across the dimer interface of the enzyme engineered) [Gokhale 1996]
Thermal stability in Lacticaseibacillus casei: 25 °C (considerably stable, no loss of activity as long as 50 min) [Santi 1972]; 52 °C (wild-type enzyme, precipitates at 52°C) [Gokhale 1996]; 90 °C (mutant enzyme remains soluble, enhancement of activity is observed up to 60°C, possesses appreciable enzymatic activity at 65°C and retains secondary structure even at 90°C) [Gokhale 1996]
Stability in Lacticaseibacillus casei: thawing of frozen enzyme leads to irreversible precipitation of the protein and total loss of activity, no successfully lyophilization possible [Dunlap 1978]
Storage in Lacticaseibacillus casei: 0-5°C, enzyme is stable over a period of months in presence of 10 mM 2-mercaptoethanol in capped vessels layered with argon [Dunlap 1978]
Cloning in Lacticaseibacillus casei: Escherichia coli chi2913 transformed with pKPTSd containing the complete coding sequence for Lactobacillus casei TS [Garcia-Fuentes 1995]; synthetic DNA for TS pSCTS9 transfromed in Escherichia coli x2913recA [Cho 1996]; cloned and overexpressed in Escherichia coli [Gokhale 1996]; plasmid pSCTS9, synthetic TS gene in pUC18 [Gokhale 1996]
Purification in Lacticaseibacillus casei: partially [Danenberg 1974, Lockshin 1979]; recombinant enzyme [Garcia-Fuentes 1995]; mutant enzymes D221A, N, R, F, C, E, and S [Chiericatti 1998]
Application in Lacticaseibacillus casei: medicine (enzyme is believed to be the major site of the cytotoxic action of the cancer chemotherapeutic drug 5-fluorouracil, development of inhibitors as clinical useful drugs) [Danenberg 1972, Loeble 1972, Danenberg 1977, Dolnick 1978, Lockshin 1979, Banerjee 1982, Belfort 1983, Garcia-Fuentes 1995, Spencer 1997, Tong 1998, Phan 2000, Golos 2001]

Protein in Toxoplasma gondii: studied in [So 1994, Liang 1998, Gangjee 2008a, Gangjee 2008b, Ferrari 2008, Gangjee 2009, Gangjee 2010]; Q07422 [Sharma 2013]
Natural substrates and products in Toxoplasma gondii: 5,10-methylenetetrahydrofolate + dUMP -> dihydrofolate + dTMP [So 1994, Liang 1998, Sharma 2013]; 5,10-methylenetetrahydrofolate + dUMP -> 7,8-dihydrofolate + dTMP [Gangjee 2008a]
Substrates and products in Toxoplasma gondii: 5,10-methylenetetrahydrofolate + dUMP <=> dihydrofolate + dTMP [So 1994, Liang 1998]; bifunctional enzyme dihydrofolate reductase-thymidylate synthase [So 1994, Liang 1998]; 5,10-methylenetetrahydrofolate + dUMP -> dihydrofolate + dTMP [Ferrari 2008, Gangjee 2009, Gangjee 2010]; 5,10-methylenetetrahydrofolate + dUMP -> dihydrofolate + dTMP (dUMP substrate binding structure analysis) [Sharma 2013]; molecular mechanism of the distinct differences in substrate channeling behavior between Toxoplasma gondii TS-DHFR and Cryptosporidium hominis TS-DHFR, overview [Sharma 2013]
Cofactors in Toxoplasma gondii: methenyltetrahydrofolate [Gangjee 2008a]; N5,N10-methylenetetrahydrofolate [Ferrari 2008, Gangjee 2009]
Inhibitors (-) in Toxoplasma gondii: 10-propargyl-5,8-dideazafolate (PDDF) [Gangjee 2008a]; N-(4-((2-amino-6-methyl-4-oxo-3,4-dihydro-5H-pyrrolo(3,2-d)pyrimidin-5-yl)methyl)benzoyl)-L-glutamic acid [Gangjee 2008a]; N-(4-((2-amino-6-methyl-4-oxo-4,7-dihydro-3H-pyrrolo(2,3-d)pyrimidin-5-yl)thio)benzoyl)-L-glutamic acid [Gangjee 2008a]; pemetrexed [Gangjee 2008a, Gangjee 2009, Gangjee 2010]; 10-propargyl-5,8-dideazafolate (i.e. PDDF. Dual inhibitor of thymidylate synthase and dihydrofolate reductase. Comparison with inhibitory effect on human and Escherichia coli enzyme) [Gangjee 2008b]; 2-amino-5-[(3,4-dichlorophenyl)sulfanyl]-6-methylthieno[2,3-d]pyrimidin-4(3H)-one (dual inhibitor of thymidylate synthase and dihydrofolate reductase. Comparison with inhibitory effect on human and Escherichia coli enzyme) [Gangjee 2008b]; 2-amino-6-methyl-5-(2-naphthylsulfanyl)thieno[2,3-d]pyrimidin-4(3H)-one (dual inhibitor of thymidylate synthase and dihydrofolate reductase. Comparison with inhibitory effect on human and Escherichia coli enzyme) [Gangjee 2008b]; 2-amino-6-methyl-5-[(4-nitrophenyl)sulfanyl]thieno[2,3-d]pyrimidin-4(3H)-one (dual inhibitor of thymidylate synthase and dihydrofolate reductase. Comparison with inhibitory effect on human and Escherichia coli enzyme) [Gangjee 2008b]; N-[4-[(2-amino-6-methyl-4-oxo-3,4-dihydrothieno[2,3-d]pyrimidin-5-yl)sulfanyl]benzoyl]-L-glutamic acid (dual inhibitor of thymidylate synthase and dihydrofolate reductase. Comparison with inhibitory effect on human and Escherichia coli enzyme) [Gangjee 2008b]; pemetrexed (dual inhibitor of thymidylate synthase and dihydrofolate reductase. Comparison with inhibitory effect on human and Escherichia coli enzyme) [Gangjee 2008b]; 1,1-bis-(4-hydroxyphenyl)-1H-naphtho[1,2-c]furan-3-one [Ferrari 2008]; 3,3-bis-(3-chloro-4-hydroxyphenyl)-1H,3H-[1,8-c,d]pyran-1-one [Ferrari 2008]; benzyloxycarbonylamino-N,O-didansyl-L-tyrosine [Ferrari 2008]; N,O-didansyl-L-tyrosine [Ferrari 2008]; 10-propargyl-5,8-dideazafolate [Gangjee 2009]; 2-amino-5-[(2,5-dimethoxyphenyl)sulfanyl]-6-ethylthieno[2,3-d]pyrimidin-4(3H)-one [Gangjee 2009]; 2-amino-5-[(2-chlorophenyl)sulfanyl]-6-ethylthieno[2,3-d]pyrimidin-4(3H)-one [Gangjee 2009]; 2-amino-5-[(3,4-dichlorophenyl)thio]-6-ethylthieno[2,3-d]pyrimidin-4(3H)-one [Gangjee 2009]; 2-amino-5-[(3,5-dichlorophenyl)sulfanyl]-6-ethylthieno[2,3-d]-pyrimidin-4(3H)-one [Gangjee 2009]; 2-amino-5-[(3,5-dimethoxyphenyl)sulfanyl]-6-ethylthieno[2,3-d]pyrimidin-4(3H)-one [Gangjee 2009]
Inhibitors (-) in Toxoplasma gondii: 2-amino-5-[(3-chlorophenyl)sulfanyl]-6-ethylthieno[2,3-d]pyrimidin-4(3H)-one [Gangjee 2009]; 2-amino-5-[(4-bromophenyl)sulfanyl]-6-ethylthieno[2,3-d]pyrimidin-4(3H)-one [Gangjee 2009]; 2-amino-5-[(4-chlorophenyl)sulfanyl]-6-ethylthieno[2,3-d]pyrimidin-4(3H)-one [Gangjee 2009]; 2-amino-6-ethyl-5-(2-naphthylthio)thieno[2,3-d]pyrimidin-4(3H)-one [Gangjee 2009]; 2-amino-6-ethyl-5-(phenylsulfanyl)thieno[2,3-d]pyrimidin-4(3H)-one [Gangjee 2009]; 2-amino-6-ethyl-5-(pyridin-4-ylsulfanyl)thieno[2,3-d]pyrimidin-4(3H)-one [Gangjee 2009]; 2-amino-6-ethyl-5-[(4-fluorophenyl)sulfanyl]thieno[2,3-d]pyrimidin-4(3H)-one [Gangjee 2009]; 2-amino-6-ethyl-5-[(4-nitrophenyl)sulfanyl]thieno[2,3-d]pyrimidin-4(3H)-one [Gangjee 2009]; 4-amino-N10-methylfolic acid [Gangjee 2009]; methotrexate [Gangjee 2009, Gangjee 2010]; N-[4-[(2-amino-6-ethyl-4-oxo-3,4-dihydrothieno[2,3-d]pyrimidin-5-yl)thio]benzoyl]-L-glutamic acid [Gangjee 2009]; N-[4-[(2-amino-6-methyl-4-oxo-3,4-dihydrothieno[2,3-d]pyrimidin-5-yl)sulfanyl]benzoyl]-L-glutamic acid (potent inhibitor of thymidylate synthase) [Gangjee 2009]; piritrexim [Gangjee 2009]; plevitrexed [Gangjee 2009]; raltitrexed [Gangjee 2009, Gangjee 2010]; trimethoprim [Gangjee 2009, Gangjee 2010]; trimetrexate [Gangjee 2009, Gangjee 2010]; N-[4-[(2,4-diamino-5-methyl-furo[2,3-d]pyrimidin-6-yl)thio]-benzoyl]-L-glutamic acid [Gangjee 2010]; (2S)-2-[(4-([(2,4-diaminopteridin-6-yl)methyl](methyl)amino)phenyl)formamido]pentanedioic acid (i.e, methotrexate, A DHFR inhibitor, binds at the DHFR active site) [Sharma 2013]; N10-propargyl-5,8-dideazafolate (PDDF, a TS folate inhibitor, binds at the TS active site. Residues that are involved in binding the folate analogue PDDF include I402, D513, L516, F520, as well as the nonconserved R603 and conserved M608 located on the C-terminal tail of the TS-domain) [Sharma 2013]
IC50 in Toxoplasma gondii: 0.00023 mM for N-(4-((2-amino-6-methyl-4-oxo-3,4-dihydro-5H-pyrrolo(3,2-d)pyrimidin-5-yl)methyl)benzoyl)-L-glutamic acid (moderate inhibitor of human thymidylate synthase) [Gangjee 2008a]; 0.00043 mM for 10-propargyl-5,8-dideazafolate [Gangjee 2008a, Gangjee 2008b, Gangjee 2009]; 0.0028 mM for pemetrexed [Gangjee 2008a, Gangjee 2008b, Gangjee 2009]; 0.000036 mM for N-[4-[(2-amino-6-methyl-4-oxo-3,4-dihydrothieno[2,3-d]pyrimidin-5-yl)sulfanyl]benzoyl]-L-glutamic acid [Gangjee 2008b, Gangjee 2009]; 0.0012 mM for 2-amino-5-[(3,4-dichlorophenyl)sulfanyl]-6-methylthieno[2,3-d]pyrimidin-4(3H)-one [Gangjee 2008b]; 0.0012 mM for 2-amino-6-methyl-5-(2-naphthylsulfanyl)thieno[2,3-d]pyrimidin-4(3H)-one [Gangjee 2008b]; 0.0012 mM for 2-amino-6-methyl-5-[(4-nitrophenyl)sulfanyl]thieno[2,3-d]pyrimidin-4(3H)-one [Gangjee 2008b]; 0.00009 mM for N-[4-[(2-amino-6-ethyl-4-oxo-3,4-dihydrothieno[2,3-d]pyrimidin-5-yl)thio]benzoyl]-L-glutamic acid [Gangjee 2009]; 0.001 mM for 2-amino-6-ethyl-5-[(4-nitrophenyl)sulfanyl]thieno[2,3-d]pyrimidin-4(3H)-one [Gangjee 2009]; 0.001 mM for 2-amino-5-[(3,4-dichlorophenyl)thio]-6-ethylthieno[2,3-d]pyrimidin-4(3H)-one [Gangjee 2009]; 0.0011 mM for 2-amino-6-ethyl-5-(2-naphthylthio)thieno[2,3-d]pyrimidin-4(3H)-one [Gangjee 2009]; 0.0016 mM for 2-amino-5-[(3,5-dichlorophenyl)sulfanyl]-6-ethylthieno[2,3-d]-pyrimidin-4(3H)-one [Gangjee 2009]; 0.0017 mM for 2-amino-6-ethyl-5-(pyridin-4-ylsulfanyl)thieno[2,3-d]pyrimidin-4(3H)-one [Gangjee 2009]; 0.0018 mM for 2-amino-5-[(3-chlorophenyl)sulfanyl]-6-ethylthieno[2,3-d]pyrimidin-4(3H)-one [Gangjee 2009]; 0.0022 mM for 2-amino-5-[(4-chlorophenyl)sulfanyl]-6-ethylthieno[2,3-d]pyrimidin-4(3H)-one [Gangjee 2009]; 0.0022 mM for 2-amino-5-[(4-bromophenyl)sulfanyl]-6-ethylthieno[2,3-d]pyrimidin-4(3H)-one [Gangjee 2009]; 0.0023 mM for 2-amino-5-[(3,5-dimethoxyphenyl)sulfanyl]-6-ethylthieno[2,3-d]pyrimidin-4(3H)-one [Gangjee 2009]; 0.0025 mM for 2-amino-5-[(2-chlorophenyl)sulfanyl]-6-ethylthieno[2,3-d]pyrimidin-4(3H)-one [Gangjee 2009]; 0.0026 mM for 2-amino-6-ethyl-5-[(4-fluorophenyl)sulfanyl]thieno[2,3-d]pyrimidin-4(3H)-one [Gangjee 2009]; 0.0084 mM for 2-amino-6-ethyl-5-(phenylsulfanyl)thieno[2,3-d]pyrimidin-4(3H)-one [Gangjee 2009]; 0.023 mM for 2-amino-5-[(2,5-dimethoxyphenyl)sulfanyl]-6-ethylthieno[2,3-d]pyrimidin-4(3H)-one (IC50 above 0.023 mM) [Gangjee 2009]; 0.0009 mM for raltitrexed (at 30°C and pH 7.4) [Gangjee 2010]; 0.0028 mM for pemetrexed (at 30°C and pH 7.4) [Gangjee 2010]
IC50 in Toxoplasma gondii: 0.018 mM for methotrexate (at 30°C and pH 7.4) [Gangjee 2010]; 0.027 mM for N-[4-[(2,4-diamino-5-methyl-furo[2,3-d]pyrimidin-6-yl)thio]-benzoyl]-L-glutamic acid (at 30°C and pH 7.4) [Gangjee 2010]
KM in Toxoplasma gondii: single turnover, stopped-flow, and steady-state kinetics [Sharma 2013]
Function in Toxoplasma gondii: TS domain structure analysis, overview. The TS domain of the enzyme forms the largest portion of the dimerization interface mainly through a five-stranded beta-sheet from each monomer. The catalytic cysteine 489 is responsible for catalysis, te active site is comprised of residues from both monomers. Several conserved arginines bind dUMP, i.e. R344, R510 as well as R469 and R470 from the adjacent monomer [Sharma 2013]; physiological function (several parasitic protozoa, including Toxoplasma gondii, contain a unique bifunctional thymidylate synthase-dihydrofolate reductase (TS-DHFR) having the catalytic activities contained on a single polypeptide chain in contrast to the human enzyme. Three-dimensional structures of Toxoplasma gondii enzyme TS-DHFR and of a loop truncated TS-DHFR enzyme, removing several flexible surface loops in the DHFR domain, shows that the TS-DHFR homodimer includes a junctional region containing a linked crossover helix between the DHFR domains of the two adjacent monomers, a long linker connecting the TS and DHFR domains, and a DHFR domain that is positively charged. The crystal structure suggests that the positively charged DHFR domain governs this electrostatically mediated movement of dihydrofolate, preventing release from the enzyme. Importance of this region not only in DHFR catalysis but also in modulating the distal TS activity suggests a role for TS-DHFR interdomain interactions) [Sharma 2013]
Variants in Toxoplasma gondii: S290G (site-directed mutagenesis, the mutant shows 10fold reduced activity compared to the wild-type enzyme) [Sharma 2013]
Subunits in Toxoplasma gondii: three-dimensional structures of Toxoplasma gondii enzyme TS-DHFR at 3.7 A and of a loop truncated TS-DHFR enzyme, removing several flexible surface loops in the DHFR domain, improving resolution to 2.2 A. The TS-DHFR homodimer includes a junctional region containing a linked crossover helix between the DHFR domains of the two adjacent monomers, a long linker connecting the TS and DHFR domains, and a DHFR domain that is positively charged, importance of this region not only in DHFR catalysis but also in modulating the distal TS activity suggests a role for TS-DHFR interdomain interactions. The interactions between the TS and the DHFR domains within the same monomer are comprised of both electrostatic and hydrophobic interactions that are predominately hydrophobic, these include hydrophobic contacts between F231, F319, and M297 as well as P242, I573, and V596 [Sharma 2013]
pH optimum in Toxoplasma gondii: 7.8 (assay at) [Sharma 2013]
Crystal structure in Toxoplasma gondii: molecular modeling of complex with inhibitor N-[4-[(2-amino-6-methyl-4-oxo-3,4-dihydrothieno[2,3-d]pyrimidin-5-yl)sulfanyl]benzoyl]-L-glutamic acid. The 6-methyl moiety of of the inhibitor makes important hydrophobic contacts with Trp109 and also serves to lock the 5-position side chain into favorable, low-energy conformations for thymidlyate synthase binding [Gangjee 2008b]; purified recombinant wild-type TS-DHFR enzyme and truncated TS-DHFR mutant lacking the surface loops, complexed with dUMP and NADPH, as well as with inhibitors methotrexate and N10-propargyl-5,8-dideazafolate, 10 mg/ml protein with 10 mM of each ligand is mixed with mixed with 18% PEG 3350, 0.1 M potassium formate in a 1:1 ratio, 4-6 days, X-ray diffraction structure determination and analysis at 3.7 A and 2.2 A resolution, respectively [Sharma 2013]
Application in Toxoplasma gondii: medicine (inhibition of TS and DHFR enzymes has found clinical utility as antitumor, antimicrobial and antiprotozoal agent) [Gangjee 2008a]
Names used in Toxoplasma gondii: TS-DHFR [Gangjee 2008a, Sharma 2013]; bifunctional TS-DHFR [Sharma 2013]; thymidylate synthase-dihydrofolate reductase [Sharma 2013]

References:
[Fridland 1971] Fridland, A.; Langenbach, R.J.; Heidelberger, C. Purification of thymidylate synthetase from Ehrlich ascites carcinoma cells (1971), J. Biol. Chem., 246, 7110-7114.
[Kalman 1971] Kalman, T.I. On the mechanism of the reaction catalyzed by thymidylate synthetase (1971), Ann. N. Y. Acad. Sci., 186, 166-167.
[Danenberg 1972] Danenberg, P.V.; Langenbach, R.J.; Heidelberger, C. Purification of thymidylate synthetase from L. casei by affinity chromatography (1972), Biochem. Biophys. Res. Commun., 49, 1029-1033.
[Horinishi 1972] Horinishi, H.; Greenberg, D.M. Purification and properties of thymidylate synthase from calf thymus (1972), Biochim. Biophys. Acta, 258, 741-752.
[Loeble 1972] Loeble, R.B.; Dunlap, R.B. Characterization of the subunits of thymidylate synthetase (1972), Biochem. Biophys. Res. Commun., 49, 1671-1677.
[Santi 1972] Santi, D.V.; Sakai, T.T. Irreversible inhibition of thymidylate synthetase by 5-formyl-2-deoxyuridylic acid (1972), Biochem. Biophys. Res. Commun., 46, 1320-1325.
[Capco 1973] Capco, G.R.; Krupp, J.R.; Mathews, C.K. Bacteriophage-coded thymidylate synthetase: characteristics of the T4 and T5 enzymes (1973), Arch. Biochem. Biophys., 158, 726-735.
[Danenberg 1974] Danenberg, P.V.; Heidelberger, C. Purification of thymidylate synthetase with 2'-deoxyuridylate-agarose (1974), Methods Enzymol., 34 B, 520-523.
[Galivan 1974] Galivan, J.; Maley, G.F.; Maley, F. Purification and properties of T2 bacteriophage-induced thymidylate synthetase (1974), Biochemistry, 13, 2282-2289.
[Kisliuk 1974] Kisliuk, R.L.; Gaumont, Y. Polyglutamyl derivatives of folate as substrates and inhibitors of thymidylate synthetase (1974), J. Biol. Chem., 249, 4100-4103.
[McCuen 1975] McCuen, R.W.; Sirotnak, F.M. Thymidylate synthetase from Diplococcus pneumoniae, properties and inhibition by folate analogs (1975), Biochim. Biophys. Acta, 384, 369-380.
[Danenberg 1977] Danenberg, P.V. Thymidylate synthetase - a target enzyme in cancer chemotherapy (1977), Biochim. Biophys. Acta, 473, 73-92.
[Dolnick 1978] Dolnick, B.J.; Cheng, Y.C. Human thymidylate synthetase. II. Derivatives of pteroylmono- and -polyglutamates as substrates and inhibitors (1978), J. Biol. Chem., 253, 3563-3567.
[Dunlap 1978] Dunlap, R.B. TMP synthetase from Lactobacillus casei (1978), Methods Enzymol., 51, 90-97.
[Mertes 1978] Mertes, M.P.; Chang, C.T.C.; de Clercq, E.; Huang, G.F.; Torrence, P.F. 5-Nitro-2-deoxyuridine 5-monophosphate is a potent irreversible inhibitor of Lactobacillus caesi thymidylate synthetase (1978), Biochem. Biophys. Res. Commun., 84, 1054-1059.
[Whiteley 1978] Whiteley, J.M. 5-Fluoro-2-deoxyuridylate-agarose in the affinity-chromatographic purification of thymidylate synthetase (1978), Methods Enzymol., 51, 98-104.
[Haertle 1979] Haertle, T.; Wohlrab, F.; Guschlbauer, W. Thymidylate synthetase from Escherichia coli K12. Purification, and dependence of kinetic properties on sugar conformation and size of the 2 substituent (1979), Eur. J. Biochem., 102, 223-230.
[Lockshin 1979] Lockshin, A.; Moran, R.G.; Danenberg, P.V. Thymidylate synthetase purified to homogeneity from human leukemic cells (1979), Proc. Natl. Acad. Sci. USA, 76, 750-754.
[Rode 1979] Rode, W.; Scanlon, K.J.; Hynes, J.; Bertino, J.R. Purification of mammalian tumor (L1210) thymidylate synthetase by affinity chromatography on stable biospecific adsorbent. Stabilization of the enzyme with neutral detergents (1979), J. Biol. Chem., 254, 11538-11543.
[Slavik 1980] Slavik, K.; Slavikova, V. Purification of thymidylate synthetase from enzyme-poor sources by affinity chromatography (1980), Methods Enzymol., 66, 709-723.
[Bisson 1981] Bisson, L.F.; Thorner, J. Thymidylate synthetase from Saccharomyces cerevisiae. Purification and enzymic properties (1981), J. Biol. Chem., 256, 12456-12462.
[Kalman 1981] Kalman, T.I.; Goldman, D. Inactivation of thymidylate synthetase by a novel mechanism-based enzyme inhibitor: 1-(beta-D-2-deoxyribofuranosyl) 8-azapurin-2-one 5-monophosphate (1981), Biochem. Biophys. Res. Commun., 102, 682-689.
[Banerjee 1982] Banerjee, C.K.; Bennett, L.L.; Brockman, R.W.; Sani, B.P.; Temple, C. A convenient procedure for purification of thymidylate synthase from L1210 cells (1982), Anal. Biochem., 121, 275-280.
[Belfort 1983] Belfort, M.; Moelleken, A.; Maley, G.F.; Maley, F. Purification and properties of T4 phage thymidylate synthetase produced by the cloned gene in an amplification vector (1983), J. Biol. Chem., 258, 2045-2051.
[Pattanakitsakul 1984] Pattanakitsakul, S.N.; Ruenwongsa, P. Characterization of thymidylate synthetase and dihydrofolate reductase from Plasmodium berghei (1984), Int. J. Parasitol., 14, 513-520.
[Nakata 1987] Nakata, R.; Tsukamoto, I.; Miyoshi, M.; Kojo, S. Purification and characterization of thymidylate synthetase from rat regenerating liver (1987), Biochim. Biophys. Acta, 924, 297-302.
[Chen 1989] Chen, S.C.; Daron, H.H.; Aull, J.L. Inhibition of thymidylate synthase by pyridoxal phosphate (1989), Int. J. Biochem., 21, 1217-1221.
[Matthews 1990] Matthews, D.A.; Villafranca, J.E.; Janson, C.A.; Smith, W.W.; Welsh, K.; Freer, S. Stereochemical mechanism of action for thymidylate synthase based on the X-ray structure of the covalent inhibitory ternary complex with 5-fluoro-2-deoxyuridylate and 5,10-methylenetetrahydrofolate (1990), J. Mol. Biol., 214, 937-948.
[Bures 1991] Bures, A.K.; Daron, H.H.; Aull, J.L. Inhibition of thymidylate synthase by glyceraldehyde 3-phosphate (1991), Int. J. Biochem., 23, 733-736.
[Zhang 1991] Zhang, H.; Cisneros, R.J.; Deng, W.; Zapf, J.W.; Johnson, L.F.; Dunlap, R.B. Purification and characterization of recombinant mouse thymidylate synthase (1991), Biochim. Biophys. Acta, 1077, 35-46.
[Chen 1992] Chen, D.H.; Daron, H.H.; Aull, J.L. 1-Phenyl-3-trimethylaminopropyl carbodiimide: a new inhibitor of thymidylate synthase (1992), J. Enzyme Inhib., 5, 259-268.
[Livi 1994] Livi, L.L.; Edman, U.; Schneider, G.P.; Greene, P.J.; Santi, D.V. Cloning, expression and characterization of thymidylate synthase from Cryptococcus neoformans (1994), Gene, 150, 221-226.
[So 1994] So, N.N.C.; Wong, P.C.L.; Ko, R.C. Angiostrongylus cantonensis: Characterization of thymidylate synthetase (1994), Exp. Parasitol., 79, 526-535.
[Garcia-Fuentes 1995] Garcia-Fuentes, L.; Reche, P.; Lopez-Mayorga, O.; Santi, D.V.; Gonzalez-Pacanowska, D.; Baron, C. Thermodynamic analysis of the binding of 5-fluoro-2'-deoxyuridine 5'-monophosphate to thymidylate synthase over a range of temperatures (1995), Eur. J. Biochem., 232, 641-645.
[Maley 1995] Maley, F.; Pedersen-Lane, J.; Changchien, L. Complete restoration of activity to inactive mutants of Escherichia coli thymidylate synthase: Evidence that E. coli thymidylate synthase is a half-the-sites activity enzyme (1995), Biochemistry, 34, 1469-1474.
[Cho 1996] Cho, S.W.; Lee, J.; Cho, E.H. Effects of mutation at arginine-218 residue on the reaction of synthetic thymidylate synthase and 5-fluorouracil (1996), Exp. Mol. Med., 28, 77-83.
[Finer-Moore 1996] Finer-Moore, J.S.; Liu, L.; Schafmeister, C.E.; Birdsall, D.L.; Mau, T.; Santi, D.V.; Stroud, R.M. Partitioning roles of side chains in affinity, orientation, and catalysis with structures for mutant complexes: Asparagine-229 in thymidylate synthase (1996), Biochemistry, 35, 5125-5136.
[Gokhale 1996] Gokhale, R.S.; Agarwalla, S.; Santi, D.V.; Balaram, P. Covalent reinforcement of a fragile region in the dimeric enzyme thymidylate synthase stabilizes the protein against chaotrope-induced unfolding (1996), Biochemistry, 35, 7150-7158.
[Spencer 1997] Spencer, H.T.; Villafranca, J.E.; Appleman, J.R. Kinetic scheme for thymidylate synthase from Escherichia coli: determination from measurements of ligand binding, primary and secondary isotope effects, and pre-steady-state catalysis (1997), Biochemistry, 36, 4212-4222.
[Chiericatti 1998] Chiericatti, G.; Santi, D.V. Aspartate 221 of thymidylate synthase is involved in folate cofactor binding and in catalysis (1998), Biochemistry, 37, 9038-9042.
[Liang 1998] Liang, P.H.; Anderson, K.S. Substrate channeling and domain-domain interactions in bifunctional thymidylate synthase-dihydrofolate reductase (1998), Biochemistry, 37, 12195-12205.
[Stout 1998] Stout, T.J.; Schellenberger, U.; Santi, D.V.; Stroud, R.M. Crystal structures of a unique thermal-stable thymidylate synthase from Bacillus subtilis (1998), Biochemistry, 37, 14736-14747.
[Tong 1998] Tong, Y.; Liu-Chen, X.; Ercikan-Abali, E.A.; Capiaux, G.M.; Zhao, S.C.; Banerjee, D.; Bertino, J.R. Isolation and characterization of Thymitaq (AG337) and 5-fluoro-2-deoxyuridylate-resistant mutants of human thymidylate synthase from ethyl methanesulfonate-exposed human sarcoma HT1080 cells (1998), J. Biol. Chem., 273, 11611-11618.
[Steadman 1999] Steadman, D.J.; Spencer, H.T.; Dunlap, R.B.; Berger, S.H. Substitution at residue 214 of human thymidylate synthase alters nucleotide binding and isomerization of ligand-protein complexes (1999), Biochemistry, 38, 5582-5587.
[Felczak 2000] Felczak, K.; Miazga, A.; Poznanski, J.; Bretner, M.; Kulikowski, T.; Dzik, J.M.; Golos, B.; Zielinski, Z.; Ciesla, J.; Rode, W. 5-Substituted N4-hydroxy-2'-deoxycytidines and their 5'-monophosphates: Synthesis, conformation, interaction with tumor thymidylate synthase, and in vitro antitumor activity (2000), J. Med. Chem., 43, 4647-4656.
[Phan 2000] Phan, J.; Mahdavian, E.; Nivens, M.C.; Minor, W.; Berger, S.; Spencer, H.T.; Dunlap, R.B.; Lebioda, L. Catalytic cysteine of thymidylate synthase is activated upon substrate binding (2000), Biochemistry, 39, 6969-6978.
[Golos 2001] Golos, B.; Dzik, J.M.; Kazimierczuk, Z.; Ciesla, J.; Zielinski, Z.; Jankowska, J.; Kraszewski, A.; Stawinski, J.; Rode, W.; Shugar, D. Interaction of thymidylate synthase with the 5'-thiophosphates, 5'-dithiophosphates, 5'-H-phosphonates and 5'-S-thiosulfates of 2'-deoxyuridine, thymidine and 5-fluoro-2'-deoxyuridine (2001), Biol. Chem., 382, 1439-1445.
[Saxl 2001] Saxl, R.L.; Changchien, L.M.; Hardy, L.W.; Maley, F. Parameters affecting the restoration of activity to inactive mutants of thymidylate synthase via subunit exchange: Further evidence that thymidylate synthase Is a half-of-the-sites activity enzyme (2001), Biochemistry, 40, 5275-5282.
[Gangjee 2008a] Gangjee, A.; Li, W.; Yang, J.; Kisliuk, R.L. Design, synthesis, and biological evaluation of classical and nonclassical 2-amino-4-oxo-5-substituted-6-methylpyrrolo[3,2-d]pyrimidines as dual thymidylate synthase and dihydrofolate reductase inhibitors (2008), J. Med. Chem., 51, 68-76.
[Gangjee 2008b] Gangjee, A.; Qiu, Y.; Li, W.; Kisliuk, R.L. Potent dual thymidylate synthase and dihydrofolate reductase inhibitors: classical and nonclassical 2-amino-4-oxo-5-arylthio-substituted-6-methylthieno[2,3-d]pyrimidine antifolates (2008), J. Med. Chem., 51, 5789-5797.
[Ferrari 2008] Ferrari, S.; Losasso, V.; Costi, M. Sequence-based identification of specific drug target regions in the thymidylate synthase enzyme family (2008), ChemMedChem, 3, 392-401.
[Gangjee 2009] Gangjee, A.; Li, W.; Kisliuk, R.L.; Cody, V.; Pace, J.; Piraino, J.; Makin, J. Design, synthesis, and X-ray crystal structure of classical and nonclassical 2-amino-4-oxo-5-substituted-6-ethylthieno[2,3-d]pyrimidines as dual thymidylate synthase and dihydrofolate reductase inhibitors and as potential antitumor agents (2009), J. Med. Chem., 52, 4892-4902.
[Gangjee 2010] Gangjee, A.; Jain, H.D.; Phan, J.; Guo, X.; Queener, S.F.; Kisliuk, R.L. 2,4-Diamino-5-methyl-6-substituted arylthio-furo[2,3-d]pyrimidines as novel classical and nonclassical antifolates as potential dual thymidylate synthase and dihydrofolate reductase inhibitors (2010), Bioorg. Med. Chem., 18, 953-961.
[Sharma 2013] Sharma, H.; Landau, M.; Vargo, M.; Spasov, K.; Anderson, K. First three-dimensional structure of Toxoplasma gondii thymidylate synthase-dihydrofolate reductase Insights for catalysis, interdomain interactions, and substrate channeling (2013), Biochemistry, 52, 7305-7317 .